KCTD18: innate immunity interactions
Curated in InnateDB. Organism: Homo sapiens.

- APP interacts with KCTD18 (physical association). protein array, PMID 21832049